10-Carboxychrysanthemal + NAD+ + H2O <=> 10-Carboxychrysanthemic acid + NADH + H+
KEGG reaction R13661

Equation:
10-Carboxychrysanthemal + NAD+ + H2O <=> 10-Carboxychrysanthemic acid + NADH + H+
